Regulator: CLOCK/BMAL1
Type: complex
Organism: Homo sapiens
Identifier: SIGNOR-C195
Members: ARNTL, CLOCK

Targets:
CLOCK/BMAL1 (complex) increases the expression of BHLHE40 by transcriptional regulation (indirect). PMID 19032342
CLOCK/BMAL1 (complex) increases the expression of CRY1 by transcriptional regulation (indirect). PMID 22750052
CLOCK/BMAL1 (complex) increases the expression of CRY2 by transcriptional regulation (indirect). PMID 22750052
CLOCK/BMAL1 (complex) increases the expression of DBP by transcriptional regulation. PMID 30100984
CLOCK/BMAL1 (complex) increases the expression of MTA1 by transcriptional regulation. PMID 24089055
CLOCK/BMAL1 (complex) increases the expression of NAMPT by transcriptional regulation. PMID 19299583
CLOCK/BMAL1 (complex) increases the expression of PER1 by transcriptional regulation (indirect). PMID 22750052
CLOCK/BMAL1 (complex) increases the expression of PER2 by transcriptional regulation (indirect). PMID 22750052
CLOCK/BMAL1 (complex) increases the expression of PER3 by transcriptional regulation (indirect). PMID 22750052
CLOCK/BMAL1 (complex) increases the expression of SERPINE1 by transcriptional regulation. PMID 22198637
CLOCK/BMAL1 (complex) increases the expression of STAR by transcriptional regulation. PMID 17431006
CLOCK/BMAL1 (complex) represses the expression of VWF by transcriptional regulation. PMID 20658528